Organism: Homo sapiens
Source: CORUM
Cell line: in vitro
Purification: gst pull down
Reference: PMID 11518808

Subunits (2):
- NR3C2 (nuclear receptor subfamily 3 group C member 2): Mineralocorticoid receptor
- NRIP1 (nuclear receptor interacting protein 1): Nuclear receptor-interacting protein 1

Complex: NR3C2-NRIP1 complex
The mineralocorticoid receptor (NR3C2; MR) splice variant analyzed in this article skips exon 5 and 6, lacks steroid-binding activity and acts as ligand-independent transactivator. Formation of the NR3C2-NRIP1 complex occurs in an aldosterone-independent manner.
Synonyms: MR-RIP140 complex
Functions: nucleus; positive regulation of DNA-templated transcription; cellular response to mineralocorticoid stimulus
Drugs: Using luciferase reporter gene experiments in RCSV3 cells, it was shown that the non-FDA approved drug aldosterone did not influence the activity of the NR3C2-NRIP1 complex significantly (PMID: 11518808).
